SPCC777.02 regulon
Schizosaccharomyces pombe, Gene Ontology annotations (PomBase)

Regulator gene: transcription factor

Targets (4):
- fmd3 (SPCC13B11.04c), glutathione-dependent formaldehyde dehydrogenase: target of RNA polymerase II cis-regulatory region sequence-specific DNA binding, high-throughput direct assay, PMID 40015273
- SPOM_SPCC777.02 (SPCC777.02), transcription factor: target of RNA polymerase II cis-regulatory region sequence-specific DNA binding, high-throughput direct assay, PMID 40015273
- SPOM_SPCC777.03C (SPCC777.03c), cysteine desulfurase nifs family protein: target of RNA polymerase II cis-regulatory region sequence-specific DNA binding, high-throughput direct assay, PMID 40015273
- dip5 (SPCC777.04), amino acid transporter Dip5: target of RNA polymerase II cis-regulatory region sequence-specific DNA binding, high-throughput direct assay, PMID 40015273
